Organism: Homo sapiens
Source: CORUM
Cell line: HEK293 cells
Purification: participant identification method; biophysical; molecular function
Reference: PMID 10493729

Subunits (2):
- GRIK3 (glutamate ionotropic receptor kainate type subunit 3): Glutamate receptor ionotropic, kainate 3
- GRIK1 (glutamate ionotropic receptor kainate type subunit 1): Glutamate receptor ionotropic, kainate 1

Complex: GRIK1-GRIK3 complex
Kainate receptors (KARs) are a subfamily of ionotropic glutamate receptors (iGluRs) mediating excitatory synaptic transmission. Cell surface expressed KARs modulate the excitability of neuronal networks (PMID: 30302614). GluR5 and GluR7 can coassemble to form heteromeric receptors (PMID: 10493729).
Synonyms: GLUR5-GLUR7 complex
Functions: glutamate-gated receptor activity; kainate selective glutamate receptor activity; kainate selective glutamate receptor complex
Drugs: Topiramate (TPM) is a structurally novel broad spectrum anticonvulsant known to have a negative modulatory effect on the alpha-amino-3-hydroxy-5-methyl-4-isoxazole propionic acid (AMPA)/kainate subtypes of glutamate receptors and some types of voltage-gated Na(+) and Ca(2+) channels, and a positive modulatory effect on some types of gamma-aminobutyric acid(A) (GABA(A)) receptors and at least one type of K(+) channels in neurons. In cultured cortical astrocytes, TPM significantly reduced the phophorylation level of GluR1 subunits and binds to AMPA receptors in the dephosphorylated state and thereby exerts an allosteric modulatory effect on the ion channel (PMID: 16092949).
